Reaction: L-PGDS + (Amyloid-beta protein 40)n = Enzyme-ligand complex
Not balanced or not checked.
Compounds:
- L-PGDS (MNXM1100157; sabiorkM:31010)
- (Amyloid-beta protein 40)n (MNXM1100173; sabiorkM:31037)
- Enzyme-ligand complex (MNXM162296; sabiorkM:29030)

The same reaction in each source database:
- SABIO-RK: L-PGDS + (Amyloid-beta protein 40)n = Enzyme-ligand complex

Names: prostaglandin-D synthase
EC numbers: 5.3.99.2 (prostaglandin-D synthase)
Source identifiers: SABIO-RK 15026
MetaNetX MNXR172811
